PSMC2 (Homo sapiens): relations recorded in Comparative Toxicogenomics Database
Gene-to-gene relations here were derived automatically, often by joining two papers through a shared chemical. They need not mean that one gene acts on the other.

PSMC2 has its state changed by AQP7 [PMID 11972053, 32406909]; AQP9 [PMID 11972053, 19341753, 32406909]; AS3MT [PMID 28537708, 32406909]; CTSL [PMID 23968587, 32406909]; GSTO1 [PMID 16930657, 32406909]; PNP [PMID 12928150, 19248796, 32406909]; SLCO1B1 [PMID 16479312, 32406909].
PSMC2 is affected by 17beta-hydroxy-17-methylestra-4,9,11-trien-3-one [PMID 17220478]; 2-amino-14,16-dimethyloctadecan-3-ol [PMID 32044396]; Arsenic [PMID 25304211]; Arsenic Trioxide [PMID 15894607, 19364129]; Bisphenol B [PMID 34186270]; Lactic Acid [PMID 30851411]; N-benzyloxycarbonyl-L-leucyl-L-leucyl-L-leucinal [PMID 31806706]; Resveratrol [PMID 23557933]; T-2 toxin [PMID 34581912]; acrylamide [PMID 32763439]; all-trans-retinoic acid [PMID 15894607, 17218384]; arsenite(3-) [PMID 32406909]; benzo[a]pyrene [PMID 20097212]; benzo[a]pyrene diol epoxide I [PMID 20018196]; beta-naphthoflavone [PMID 19737606]; bisphenol A [PMID 25181051, 36232920]; butyric acid [PMID 34581912]; chloropicrin [PMID 26352163]; chromium(6+) [PMID 28596144]; copper(II) sulfate [PMID 19549813]; cyclosporin A [PMID 20106945]; dicrotophos [PMID 28302478]; doxorubicin [PMID 29803840]; hydrogen peroxide [PMID 20044591, 34581912]; ivermectin [PMID 32959892].
PSMC2 is affected by ketoconazole [PMID 36621641]; lead(0) [PMID 28903495]; methyl methanesulfonate [PMID 23649840, 26011545]; paracetamol [PMID 21420995, 26497421]; piroxicam [PMID 21858171]; polycyclic arene [PMID 22579512]; sodium arsenite [PMID 33939924]; sulindac sulfide [PMID 16184548]; sunitinib [PMID 31533062]; trichostatin A [PMID 24935251]; valproic acid [PMID 17292431, 21318169, 23179753, 25979313].
PSMC2 is in a complex with CAPRIN1; G3BP1; NDRG1.